MNXR143847: glucosaminyl-alpha1,3-N,N'-diacetylbacillosaminyl-alpha1-diphospho-di-trans,octa-cis-undecaprenol synthase

Reaction: UDP + H(+) + alpha-D-glucosyl-(1->3)-N,N'-diacetyl-alpha-D-bacillosaminyl-diphospho-di-trans,octa-cis-undecaprenol = UDP-alpha-D-glucose + N,N'-diacetyl-alpha-D-bacillosaminyl-tri-trans,hepta-cis-undecaprenyl diphosphate
Mass and charge balanced.
Compounds:
- UDP (MNXM1102128; chebi:58223), C9H11N2O12P2, charge -3, SMILES O=C1C=CN([C@@H]2O[C@H](COP(=O)([O-])OP(=O)([O-])[O-])[C@@H](O)[C@H]2O)C(=O)N1
- H(+) (MNXM1; mnx:PROTON), H, charge 1, SMILES [H+]
- alpha-D-glucosyl-(1->3)-N,N'-diacetyl-alpha-D-bacillosaminyl-diphospho-di-trans,octa-cis-undecaprenol (MNXM97559; metacycM:CPD-14297), C71H116N2O16P2, charge -2, SMILES CC(=O)N[C@H]1[C@@H](OP(=O)([O-])OP(=O)([O-])OC/C=C(/C)CC/C=C(/C)CC/C=C(/C)CC/C=C(/C)CC/C=C(/C)CC/C=C(/C)CC/C=C(/C)CC/C=C(\C)CC/C=C(\C)CC/C=C(\C)CCC=C(C)C)O[C@H](C)[C@@H](NC(C)=O)[C@@H]1O[C@H]1O[C@H](CO)[C@@H](O)[C@H](O)[C@H]1O
- UDP-alpha-D-glucose (MNXM1364019; chebi:58885), C15H22N2O17P2, charge -2, SMILES O=C1C=CN([C@@H]2O[C@H](COP(=O)([O-])OP(=O)([O-])O[C@H]3O[C@H](CO)[C@@H](O)[C@H](O)[C@H]3O)[C@@H](O)[C@H]2O)C(=O)N1
- N,N'-diacetyl-alpha-D-bacillosaminyl-tri-trans,hepta-cis-undecaprenyl diphosphate (MNXM1372583; chebi:68672), C65H106N2O11P2, charge -2, SMILES CC(=O)N[C@H]1[C@@H](OP(=O)([O-])OP(=O)([O-])OC/C=C(/C)CC/C=C(/C)CC/C=C(/C)CC/C=C(/C)CC/C=C(/C)CC/C=C(/C)CC/C=C(/C)CC/C=C(\C)CC/C=C(\C)CC/C=C(\C)CCC=C(C)C)O[C@H](C)[C@@H](NC(C)=O)[C@@H]1O
EC numbers: 2.4.1; 2.4.1.-

The same reaction in each source database:
- MetaCyc RXN-13316: UDP-alpha-D-glucose + N,N'-diacetyl-alpha-D-bacillosaminyl-diphospho-tri-trans,hepta-cis-undecaprenol => alpha-D-glucosyl-(1->3)-N,N'-diacetyl-alpha-D-bacillosaminyl-diphospho-di-trans,octa-cis-undecaprenol + UDP + H+
- ModelSEED rxn23575 (glucosaminyl-alpha1,3-N,N'-diacetylbacillosaminyl-alpha1-diphospho-di-trans,octa-cis-undecaprenol synthase; RXN-13316.c): UDP-glucose + N,N'-diacetylbacillosaminyl-alpha1-diphospho-di-trans,octa-cis-undecaprenol = UDP + glucosaminyl-alpha1,3-N,N'-diacetylbacillosaminyl-alpha1-diphospho-di-trans,octa-cis-undecaprenol
